Pathway figure: New preclinical models for angioimmunoblastic T-cell lymphoma: filling the GAP
Paper: New preclinical models for angioimmunoblastic T-cell lymphoma: filling the GAP. Rana Mhaidly, et al. Oncogenesis. 2020 Aug;9(8):73. PMC7427806, F5
Text mining of the figure suggests these Homo sapiens genes: GAPDH, TRAF2, CXCR5, RELB, EZH2, ICOS

Caption: Initially, through binding of GAPDH to TRAF2 the canonical NF-κB pathway is upregulated, which persist for 18–24 months, inducing an inflammatory environment. This continuous upregulation induced a strong upregulation of the noncanonical pathway revealed by NIK upregulation in the Tfh lymphoma cells accompanied by germinal center B cells, which also show NIK upregulation. A schematic representation of the signaling pathway upregulated in the Tfh lymphoma cells is shown. A therapeutic agent (NIK inhibitor) interfering with the noncanonical NF-kB pathway is indicated as also the treatment with a checkpoint inhibitor anti-PD1.
